Organism: Arabidopsis thaliana
Assembly: Heterotetramer

Components:
jasmonates (CHEBI:24937), 1 copy
zinc(2+) (CHEBI:29105), 3 copies
COI1 (Coronatine-insensitive protein 1, UniProt O04197), 1 copy
SKP1A (SKP1-like protein 1A, UniProt Q39255), 1 copy
CUL1 (Cullin-1, UniProt Q94AH6), 1 copy
RBX1B (RING-box protein 1b, UniProt Q9M2B0), 1 copy

EC: 2.3.2.27
Evidence: biological system reconstruction evidence based on inference from background scientific knowledge used in manual assertion (ECO:0005547)
References: PMID 21554755, PMID 20927106

Complex: SCF(COI1) ubiquitin ligase complex, variant CUL1-RBX1B-SKP1A
Complex Portal accession: CPX-1449
Also called: CRL1 complex; Cullin-RING Ligase 1 complex; Cullin-RING ubiquitin Ligase 1 complex; Cullin-Really Interesting New Gene E3 Ligase 1; Cullin-RING E3 ubiquitin ligase 1; SCF-COI1 ubiquitin-ligase complex

SCF(COI1) is a member of the SCF (Skp1-Cullin-F-box) E3 ubiquitin ligase family, which catalyse the last step of ubiquitination cascade, promoting transfer of ubiquitin from an E2 enzyme to form a covalent bond with a substrate lysine. It perceives jasmonate signal and degrades Jasmonate ZIM Domain (JAZ) proteins, which repress the transcription factor MYC2 (Q39204) that binds to cis-acting elements of jasmonate response genes.

Properties: CUL1 is rigid and elongated and functions as a scaffold in the complex. SKP1A binds to the N-terminal Cullin repeat region 1 of CUL1 (CR1) and acts as an adapter recruiting the F-box protein COI1 which binds jasmonate and the substrate JAZ proteins. RBX1B binds to the C-terminal cullin-homology domain of CUL1 (CH) and recruits the E2 enzyme. N-terminal tri-helical F-box motif of COI1 binds to SKP1A via its C-terminal horseshoe-shaped solenoid domain formed by 18 tandem leucine-rich repeats (LRR). The top surface of the COI1 LRR domain has three long intra-repeat loops (loop-2, loop-12 and loop-14) that are involved in hormone and polypeptide substrate binding. The short Glu200-Val220 sequence of JAZ family protein TIFY10A (Q9LMA8) functions as the JAZ1 degron. Inositol pentakisphosphate functions as a cofactor of COI1 and potentiates jasmonate perception by the complex.

Gene Ontology: SCF ubiquitin ligase complex (GO:0019005); jasmonic acid mediated signaling pathway (GO:0009867); response to jasmonic acid (GO:0009753)